Pathway figure: Therapeutic hypothermia alleviates myocardial ischaemia–reperfusion injury by inhibiting inflammation and fibrosis via the mediation of the SIRT3/NLRP3 signalling pathway
Paper: Therapeutic hypothermia alleviates myocardial ischaemia–reperfusion injury by inhibiting inflammation and fibrosis via the mediation of the SIRT3/NLRP3 signalling pathway. Jing Zhang, et al. J Cell Mol Med. 2022 Oct;26(19):4995-5007. PMC9549509, F6
Possible Homo sapiens genes, matched automatically to the figure's text: NLRP3, NEK7, SIRT3, SOD2, IL1B

Caption: Mechanism of the SIRT3/NLRP3 signalling pathway modulating myocardial inflammation and fibrosis in cardiomyocytes post‐I/R of TH
